Organism: Homo sapiens

Receptors in cell-cell communication lists:
- TEK (Angiopoietin-1 receptor): listed by Kirouac 2010 (via LIANA), NicheNet v2, OmniPath ligrecextra
- LILRB2 (Leukocyte immunoglobulin-like receptor subfamily B member 2): listed by ConnectomeDB2025; PMID 22660330
- LILRB3 (Leukocyte immunoglobulin-like receptor subfamily B member 3): listed by ConnectomeDB2025; PMID 22660330
- LILRB5 (Leukocyte immunoglobulin-like receptor subfamily B member 5): listed by ConnectomeDB2025; PMID 22660330

Ligand: ANGPTL5
Protein name: Angiopoietin-related protein 5